A drug

## Properties
* Formula: C15H19F2N3O. HCl
* Exact mass: 331.1263
* Mol weight: 331.79

## Efficacy
* Antiepileptic, Serotonin receptor agonist

## Pathways of the targets
* Neuroactive ligand-receptor interaction (hsa04080)

The drug described above: Bexicaserin hydrochloride (USAN)
KEGG drug D13036

## Comment
* Treatment of seizures associated with developmental and epileptic encephalopathies
